1-methyladenosine nucleosidase
EC 3.2.2.13
Class: Hydrolases > Glycosylases > Hydrolysing N-glycosyl compounds
Systematic name: 1-methyladenosine ribohydrolase
Also called: 1-methyladenosine hydrolase

[Reaction]
  1-methyladenosine + H2O = 1-methyladenine + D-ribose

[Reactions in KEGG]
  1-Methyladenosine + H2O <=> 1-Methyladenine + D-Ribose (R03885)

[Substrates]
  1-methyladenosine; H2O

[Products]
  1-methyladenine; D-ribose

[History]
  EC 3.2.2.13 created 1976

[References]
  Tarr HLA. 1-Methyladenosine hydrolase of starfish (Pisaster ochraceous). J Fish Res Board Can 30:1861-1866 (1973)
